malonyl-CoA/succinyl-CoA reductase (NADPH)
KEGG ortholog K15017
EC: 1.2.1.75, 1.2.1.76

Reactions catalysed
* 3-Oxopropanoate + CoA + NADP+ <=> Malonyl-CoA + NADPH + H+ (R00740)
* Succinyl-CoA + NADPH + H+ <=> Succinate semialdehyde + NADP+ + CoA (R09280)

Pathways
* Carbon fixation pathways in prokaryotes (map00720)
* Metabolic pathways (map01100)
* Microbial metabolism in diverse environments (map01120)
* Carbon metabolism (map01200)

Modules
* Dicarboxylate-hydroxybutyrate cycle (M00374)
* Hydroxypropionate-hydroxybutylate cycle (M00375)

Functional classification
* Enzymes > 1. Oxidoreductases > 1.2  Acting on the aldehyde or oxo group of donors > 1.2.1  With NAD+ or NADP+ as acceptor > 1.2.1.75  malonyl-CoA reductase (malonate semialdehyde-forming)
* Enzymes > 1. Oxidoreductases > 1.2  Acting on the aldehyde or oxo group of donors > 1.2.1  With NAD+ or NADP+ as acceptor > 1.2.1.76  succinate-semialdehyde dehydrogenase (acylating)

Cross-references
* COG: COG0136

References
* Berg IA et al. A 3-hydroxypropionate/4-hydroxybutyrate autotrophic carbon dioxide assimilation pathway in Archaea. Science 318:1782-6 (2007) doi:10.1126/science.1149976
* Ramos-Vera WH et al. Identification of missing genes and enzymes for autotrophic carbon fixation in crenarchaeota. J Bacteriol 193:1201-11 (2011) doi:10.1128/JB.01156-10
